Curated chemical-gene interactions, Comparative Toxicogenomics Database
Organism: Homo sapiens

The compound results in increased activity of protein:
- NR1I3 (PMID 28927721)

Interactions in context:
- Dihydrotestosterone inhibits the reaction [the compound results in increased activity of AR protein] (PMID 15064155)
- the compound binds to and results in increased activity of NR1I2 protein (PMID 21115097)

Compound: chlormethoxynil (MeSH C054410)
